Curated chemical-gene interactions, Comparative Toxicogenomics Database
Organism: Oryctolagus cuniculus

Interactions in context:
- ML 7 promotes the reaction [TBXA2R protein results in increased hydrolysis of the compound] (PMID 8867106)
- W 7 promotes the reaction [TBXA2R protein results in increased hydrolysis of the compound] (PMID 8867106)

Compound: Phosphatidylinositols (MeSH D010716)
